# beat-Ic
Organism: Drosophila melanogaster

Ligands in cell-cell communication lists:
- side: listed by FlyPhoneDB2; high rank; annotation
- side-III: listed by FlyPhoneDB2; high rank; annotation